microRNA: hsa-miR-8078
Species: Homo sapiens
Database: miRTarBase
Content: experimentally tested microRNA to target interactions; genes are those of the organism named

Weak evidence from HITS-CLIP, PMID 19536157 (1):
TMED9

Weak evidence from HITS-CLIP, PMID 23313552 (4):
QRFPR, PLEKHA8, SCD, CAMKK2

Weak evidence from HITS-CLIP, PMID 23824327 (2):
WDPCP SDHAF2

Weak evidence from PAR-CLIP, PMID 21572407 (1):
- H2BC5 (H2B clustered histone 5)

Weak evidence from PAR-CLIP, PMID 22012620 (2):
- IKZF5 (IKAROS family zinc finger 5)
- GREB1 (growth regulating estrogen receptor binding 1)

Weak evidence from PAR-CLIP, PMID 22100165 (2):
- KLHL20 (kelch like family member 20)
- AGAP1 (ArfGAP with GTPase domain, ankyrin repeat and PH domain 1)

Weak evidence from PAR-CLIP, PMID 23446348 (2):
- NUCKS1 (nuclear casein kinase and cyclin dependent kinase substrate 1)
- SMUG1 (single-strand-selective monofunctional uracil-DNA glycosylase 1)

Weak evidence from PAR-CLIP, PMID 23592263 (1):
CDKN1A

Weak evidence from PAR-CLIP, PMID 26701625 (3):
- POTEM (POTE ankyrin domain family member M)
- PKMYT1 (protein kinase, membrane associated tyrosine/threonine 1)
- POTEG (POTE ankyrin domain family member G)
